# Poly-beta-hydroxybutyrate
KEGG compound C06143

## Properties
  Formula: (C4H6O2)n

## Reactions
  n (R)-3-Hydroxybutanoyl-CoA <=> Poly-beta-hydroxybutyrate + n CoA (R04254, EC 2.3.1.304)
  Poly-beta-hydroxybutyrate + H2O <=> Poly[(R)-3-hydroxybutanoate]x + (R)-3-((R)-3-Hydroxybutanoyloxy)butanoate (R05118, EC 3.1.1.75)

## Pathways
  Butanoate metabolism (map00650)
  Metabolic pathways (map01100)

## Cross-references
  PubChem: 8399
  ChEBI: 8295
